ATHB-12 regulon
Arabidopsis thaliana, ATRM (Arabidopsis Transcriptional Regulatory Map)

Regulator gene: AT3G61890, homeobox 12

Repressed targets (1):
- GA20OX1 (AT4G25420), 2-oxoglutarate (2OG) and Fe(II)-dependent oxygenase superfamily protein: PMID 20668225
